Pathway: protein lipoylation via endogenous pathway
Organism: Paenarthrobacter aurescens (strain TC1)

Class: Protein modification

Sub-pathway: protein N(6)-(lipoyl)lysine from octanoyl-[acyl-carrier-protein]
Step 1 of 2: Octanoyltransferase, gene lipB (AAur_1748), UniProt A1R5J6, EC 2.3.1.181
  octanoyl-[ACP] + L-lysyl-[protein] = N(6)-octanoyl-L-lysyl-[protein] + holo-[ACP] + H(+) [RHEA:17665]
  Location: Cytoplasm
  Evidence for the pathway: by sequence model
